Curated chemical-gene interactions, Comparative Toxicogenomics Database (part 2 of 2)
Organism: Homo sapiens

- KN 62 inhibits the reaction [the compound results in increased phosphorylation of MAPK3 protein] (PMID 15355987)
- KN 93 inhibits the reaction [the compound results in increased phosphorylation of MAPK3 protein] (PMID 15355987)
- KN 93 promotes the reaction [Wortmannin inhibits the reaction [the compound results in increased phosphorylation of MAPK3 protein]] (PMID 15355987)
- MRAS mutant form inhibits the reaction [the compound results in increased phosphorylation of MAPK3 protein] (PMID 11943669)
- U 0126 inhibits the reaction [the compound results in increased phosphorylation of MAPK3 protein] (PMID 15355987)
- Wortmannin inhibits the reaction [the compound results in increased phosphorylation of MAPK3 protein] (PMID 15355987)
- Wortmannin promotes the reaction [KN 93 inhibits the reaction [the compound results in increased phosphorylation of MAPK3 protein]] (PMID 15355987)
- the compound results in increased phosphorylation of and results in increased activity of MAPK3 protein (PMID 10564177)
- the compound inhibits the reaction [TNF protein results in increased secretion of MMP9 protein] (PMID 16606632)
- 4-((3-bromophenyl)amino)-6,7-dimethoxyquinazoline inhibits the reaction [the compound results in increased activity of MRAS protein] (PMID 11943669)
- gluconic acid inhibits the reaction [the compound promotes the reaction [Aflatoxin B1 results in increased expression of MT1A mRNA]] (PMID 27017951)
- the compound promotes the reaction [Aflatoxin B1 results in increased expression of MT1A mRNA] (PMID 27017951)
- the compound promotes the reaction [Nitroprusside results in increased expression of MT1A mRNA] (PMID 17018880)
- the compound promotes the reaction [Nitroprusside results in increased expression of MT1E mRNA] (PMID 17018880)
- TNF protein promotes the reaction [the compound results in increased expression of MT1G mRNA] (PMID 22722935)
- MTF1 protein affects the reaction [[the compound results in increased abundance of Zinc] which results in increased expression of MT1M mRNA] (PMID 32661532)
- [the compound results in increased abundance of Zinc] which results in increased expression of MT1M mRNA (PMID 32661532)
- the compound promotes the reaction [Nitroprusside results in increased expression of MT1X mRNA] (PMID 17018880)
- Arachidonic Acid promotes the reaction [the compound results in increased expression of MT2A mRNA] (PMID 12566070)
- gluconic acid inhibits the reaction [the compound promotes the reaction [Aflatoxin B1 results in increased expression of MT2A mRNA]] (PMID 27017951)
- MTF1 protein affects the reaction [[the compound results in increased abundance of Zinc] which results in increased expression of MT2A mRNA] (PMID 32661532)
- PTEN promotes the reaction [the compound results in increased expression of MT2A mRNA] (PMID 21883094)
- the compound promotes the reaction [Aflatoxin B1 results in increased expression of MT2A mRNA] (PMID 27017951)
- the compound promotes the reaction [MTF1 protein binds to MT2A enhancer] (PMID 16460681)
- the compound promotes the reaction [Nitroprusside results in increased expression of MT2A mRNA] (PMID 17018880)
- [the compound results in increased abundance of Zinc] which results in increased expression of MT2A mRNA (PMID 32661532)
- MTF1 mutant form inhibits the reaction [the compound results in increased expression of SLC30A1 mRNA] (PMID 21883094)
- Nitroprusside promotes the reaction [the compound results in increased expression of MTF1 mRNA] (PMID 17018880)
- the compound affects the phosphorylation of and affects the localization of MTF1 protein (PMID 24962574)
- the compound inhibits the reaction [TNF protein results in increased degradation of NFKBIA protein] (PMID 16606632)
- the compound inhibits the reaction [Patulin results in increased degradation of OCLN protein] (PMID 19013514)
- the compound inhibits the reaction [PABPN1 protein mutant form binds to PABPN1 protein mutant form] (PMID 16239242)
- PPP2R1A protein results in decreased susceptibility to the compound (PMID 24962574)
- PPP2R5B protein results in decreased susceptibility to the compound (PMID 24962574)
- PTEN mutant form inhibits the reaction [the compound results in increased expression of SLC30A1 mRNA] (PMID 21883094)
- N,N,N',N'-tetrakis(2-pyridylmethyl)ethylenediamine inhibits the reaction [the compound results in decreased activity of RELA protein] (PMID 16606632)
- the compound inhibits the reaction [TNF protein affects the localization of RELA protein] (PMID 16606632)
- the compound inhibits the reaction [TNF protein results in increased activity of RELA protein] (PMID 16606632)
- the compound inhibits the reaction [prolinedithiocarbamate results in increased expression of SESN2 mRNA] (PMID 18951928)
- the compound inhibits the reaction [Hydrogen Peroxide results in increased expression of SLC11A2 protein] (PMID 20096349)
- the compound inhibits the reaction [[Hydrogen Peroxide results in increased expression of SLC11A2 protein] which results in increased uptake of ferric chloride] (PMID 20096349)
- [the compound results in increased expression of SLC11A2 protein] which results in increased uptake of ferric chloride (PMID 20096349)
- the compound promotes the reaction [Nitroprusside results in increased expression of SLC30A1 mRNA] (PMID 17018880)
- [gluconic acid co-treated with the compound] promotes the reaction [Aflatoxin B1 results in increased expression of SOD1 mRNA] (PMID 27017951)
- the compound promotes the reaction [Aflatoxin B1 results in increased expression of SOD1 mRNA] (PMID 27017951)
- [Disulfiram co-treated with the compound] results in increased expression of SOD2 mRNA (PMID 32712770)
- the compound inhibits the reaction [Copper Sulfate results in decreased activity of SP1 protein] (PMID 26241054)
- [Disulfiram co-treated with the compound] inhibits the reaction [Lipopolysaccharides results in increased secretion of TNF protein] (PMID 32712770)
- the compound inhibits the reaction [Nickel results in increased secretion of TNF protein] (PMID 7747530)
- the compound inhibits the reaction [TNF protein results in increased secretion of VEGFA protein] (PMID 16606632)
- [Acetylcysteine co-treated with N,N,N',N'-tetrakis(2-pyridylmethyl)ethylenediamine] inhibits the reaction [[the compound co-treated with prolinedithiocarbamate] results in decreased expression of TP53 protein] (PMID 18951928)
- Acetylcysteine inhibits the reaction [[the compound co-treated with prolinedithiocarbamate] results in decreased expression of TP53 protein] (PMID 18951928)
- benzyloxycarbonylleucyl-leucyl-leucine aldehyde inhibits the reaction [[the compound co-treated with prolinedithiocarbamate] results in decreased expression of TP53 protein] (PMID 18951928)
- N,N,N',N'-tetrakis(2-pyridylmethyl)ethylenediamine inhibits the reaction [[the compound co-treated with prolinedithiocarbamate] results in decreased expression of TP53 protein] (PMID 18951928)
- [the compound co-treated with prolinedithiocarbamate] results in decreased expression of TP53 protein (PMID 18951928)
- the compound inhibits the reaction [prolinedithiocarbamate results in increased phosphorylation of TP53 protein] (PMID 18951928)
- the compound results in increased phosphorylation of and results in increased expression of TP53 protein (PMID 15001399)

Effects on cell and tissue processes:
- [gluconic acid co-treated with the compound] inhibits the reaction [Aflatoxin B1 results in increased apoptotic process], in Hep G2 Cells (PMID 27017951)
- [the compound binds to azilsartan] which results in increased apoptotic process, in A549 Cells (PMID 29408668)
- [the compound co-treated with Disulfiram] affects apoptotic process, in Macrophages (PMID 32712770)
- the compound inhibits the reaction [Aflatoxin B1 results in increased apoptotic process], in Hep G2 Cells (PMID 27017951)
- [Copper Sulfate co-treated with manganese chloride co-treated with the compound co-treated with lead acetate co-treated with Cadmium Chloride co-treated with methylmercuric chloride co-treated with nickel chloride co-treated with the compound] results in increased cell death, in Liver, Cell Line (PMID 26865462)
- [Potassium Dichromate co-treated with Cadmium Chloride co-treated with nickel chloride co-treated with lead acetate co-treated with the compound co-treated with Copper Sulfate co-treated with manganese chloride] results in increased cell death, in Liver, Cell Line (PMID 26865462)
- [Potassium Dichromate co-treated with Copper Sulfate co-treated with manganese chloride co-treated with the compound] results in increased cell death, in Liver, Cell Line (PMID 26865462)
- [Potassium Dichromate co-treated with methylmercuric chloride co-treated with Cadmium Chloride co-treated with lead acetate co-treated with the compound co-treated with Copper Sulfate co-treated with manganese chloride] results in increased cell death, in Liver, Cell Line (PMID 26865462)
- [Potassium Dichromate co-treated with methylmercuric chloride co-treated with Cadmium Chloride co-treated with nickel chloride co-treated with lead acetate co-treated with the compound co-treated with Copper Sulfate co-treated with manganese chloride] results in increased cell death, in Liver, Cell Line (PMID 26865462)
- [Potassium Dichromate co-treated with methylmercuric chloride co-treated with Cadmium Chloride co-treated with nickel chloride co-treated with lead acetate co-treated with the compound co-treated with Copper Sulfate] results in increased cell death, in Liver, Cell Line (PMID 26865462)
- [Potassium Dichromate co-treated with methylmercuric chloride co-treated with Cadmium Chloride co-treated with nickel chloride co-treated with lead acetate co-treated with the compound co-treated with manganese chloride] results in increased cell death, in Liver, Cell Line (PMID 26865462)
- [Potassium Dichromate co-treated with methylmercuric chloride co-treated with Cadmium Chloride co-treated with nickel chloride co-treated with lead acetate co-treated with the compound] results in increased cell death, in Liver, Cell Line (PMID 26865462)
- [Potassium Dichromate co-treated with methylmercuric chloride co-treated with Cadmium Chloride co-treated with nickel chloride co-treated with the compound co-treated with Copper Sulfate co-treated with manganese chloride] results in increased cell death, in Liver, Cell Line (PMID 26865462)
- [Potassium Dichromate co-treated with methylmercuric chloride co-treated with nickel chloride co-treated with lead acetate co-treated with the compound co-treated with Copper Sulfate co-treated with manganese chloride] results in increased cell death, in Liver, Cell Line (PMID 26865462)
- [the compound co-treated with Copper Sulfate co-treated with manganese chloride] results in increased cell death, in Liver, Cell Line (PMID 26865462)
- the compound promotes the reaction [Disulfiram results in increased cell death], in Macrophages (PMID 32712770)
- the compound results in increased cell death, in Liver, Cell Line (PMID 26865462)
- Acetylcysteine inhibits the reaction [[the compound binds to azilsartan] which results in decreased cell growth], in A549 Cells (PMID 29408668)
- Acetylcysteine inhibits the reaction [the compound results in decreased cell growth], in A549 Cells (PMID 29408668)
- [the compound binds to azilsartan] which results in decreased cell growth, in A549 Cells (PMID 29408668)
- the compound results in decreased cell growth, in Lung, Fibroblasts, Cell Line (PMID 29408668)
- the compound results in decreased cell growth, in A549 Cells (PMID 29408668)
- the compound results in decreased cell population proliferation, in Embryo, Mammalian, Kidney, Cell Line (PMID 24962574)
- [the compound co-treated with Disulfiram] affects cellular metabolic process, in Macrophages (PMID 32712770)
- [the compound co-treated with gluconic acid] inhibits the reaction [Aflatoxin B1 results in increased cellular response to DNA damage stimulus], in Hep G2 Cells (PMID 27017951)
- the compound inhibits the reaction [Aflatoxin B1 results in increased cellular response to DNA damage stimulus], in Hep G2 Cells (PMID 27017951)
- [the compound results in increased abundance of Zinc] which affects cellular zinc ion homeostasis, in MCF-7 Cells (PMID 32661532)
- the compound inhibits the reaction [ATP7B gene mutant form results in decreased copper ion homeostasis], in Blood (PMID 24368744)
- [gluconic acid co-treated with the compound] inhibits the reaction [Aflatoxin B1 results in decreased DNA methylation on cytosine within a CG sequence], in Hep G2 Cells (PMID 27017951)
- the compound inhibits the reaction [Aflatoxin B1 results in decreased DNA methylation on cytosine within a CG sequence], in Hep G2 Cells (PMID 27017951)
- the compound affects glutathione biosynthetic process, in A549 Cells (PMID 29408668)
- [the compound binds to azilsartan] which results in decreased glutathione biosynthetic process, in A549 Cells (PMID 29408668)
- [the compound co-treated with ATP7B gene mutant form] results in decreased glutathione derivative biosynthetic process, in Blood (PMID 24368744)
- [the compound co-treated with Disulfiram] results in increased necrotic cell death, in Macrophages (PMID 32712770)
- [the compound co-treated with gluconic acid] inhibits the reaction [Aflatoxin B1 results in increased negative regulation of mitotic cell cycle], in Hep G2 Cells (PMID 27017951)
- the compound inhibits the reaction [Aflatoxin B1 results in increased negative regulation of mitotic cell cycle], in Hep G2 Cells (PMID 27017951)
- the compound affects the reaction [[Disulfiram affects phagocytosis] which affects the uptake of Zymosan], in Macrophages (PMID 32712770)
- [the compound co-treated with ATP7B gene mutant form] results in decreased positive regulation of catalase activity, in Blood (PMID 24368744)
- [the compound co-treated with ATP7B gene mutant form] results in decreased positive regulation of superoxide dismutase activity, in Blood (PMID 24368744)
- Acetylcysteine inhibits the reaction [[the compound binds to azilsartan] which results in increased reactive oxygen species biosynthetic process], in A549 Cells (PMID 29408668)
- [the compound binds to azilsartan] which results in increased reactive oxygen species biosynthetic process, in A549 Cells (PMID 29408668)
- the compound inhibits the reaction [Aflatoxin B1 results in increased reactive oxygen species biosynthetic process], in Hep G2 Cells (PMID 27017951)
- the compound inhibits the reaction [azilsartan results in increased reactive oxygen species biosynthetic process], in A549 Cells (PMID 29408668)
- the compound results in increased reactive oxygen species biosynthetic process, in A549 Cells (PMID 29408668)
- [Disulfiram co-treated with the compound] affects reactive oxygen species metabolic process, in Macrophages (PMID 32712770)
- [[Disulfiram co-treated with the compound] affects reactive oxygen species metabolic process] which results in decreased abundance of Reactive Oxygen Species, in Macrophages (PMID 32712770)
- [Disulfiram co-treated with the compound] inhibits the reaction [[Tetradecanoylphorbol Acetate affects reactive oxygen species metabolic process] which results in increased abundance of Reactive Oxygen Species], in Macrophages (PMID 32712770)
- [Disulfiram co-treated with the compound] inhibits the reaction [[Zinc Oxide affects reactive oxygen species metabolic process] which results in increased abundance of Reactive Oxygen Species], in Macrophages (PMID 32712770)
- the compound results in increased reactive oxygen species metabolic process, in Embryonic Structures, Kidney, Cell Line (PMID 24412756)
- Lipopolysaccharides promotes the reaction [[the compound deficiency results in increased export of FluoZin-3] which results in decreased zinc ion import across plasma membrane], in THP-1 Cells (PMID 30635848)

Compound: Zinc Sulfate (MeSH D019287)
